A KEGG ortholog group

Reactions catalysed:
  (R)-Lactate + NAD+ <=> Pyruvate + NADH + H+ (R00704)

Pathways:
  Pyruvate metabolism (map00620)
  Metabolic pathways (map01100)
  Microbial metabolism in diverse environments (map01120)

Functional classification:
  Enzymes > 1. Oxidoreductases > 1.1  Acting on the CH-OH group of donors > 1.1.1  With NAD+ or NADP+ as acceptor > 1.1.1.28  this ortholog

The ortholog described above: D-lactate dehydrogenase
KEGG ortholog K03778
Symbol: ldhA
EC: 1.1.1.28

Genes in model organisms:
  Escherichia coli K-12 MG1655: ldhA
  Pseudomonas aeruginosa PAO1: ldhA
  Synechocystis sp. PCC 6803: ddh

Cross-references:
  COG: COG1052
  GO: 0008720

References:
  Bunch PK et al. The ldhA gene encoding the fermentative lactate dehydrogenase of Escherichia coli. Microbiology (Reading) 143 ( Pt 1):187-195 (1997) PMID:9025293
